Regulon: S15 regulon
Species: Pasteurella multocida subsp. multocida str. Pm70
Database: RegPrecise 3
Biological process: Ribosome biogenesis
Regulator family: RF00114
Regulog: S15 - Pasteurellales
Regulator type: RNA regulatory element
Size: 1 genes in 1 operons
Method: comparative genomics reconstruction; positions are relative to the first gene's start codon

Regulated operons:
Operon rpsO
  Element: GTCGTAGCTGGATTA... at -63 (score 101.9)
  rpsO (PM0301): SSU ribosomal protein S15p (S13e)
